Notch signaling modules relevant for brain tumors
Notching on Cancer’s Door: Notch Signaling in Brain Tumors. Marcin Teodorczyk, et al. Front Oncol. 2014;4:341. PMC4283135, F2

Notch signaling modules relevant for brain tumors. Notch signaling has been shown to be modulated on multiple levels in glioma cells and is linked upstream and downstream to other tumorigenic pathways. Its expression is induced by Ras and Akt, while Notch itself induces expression of epidermal growth factor (EGFR) via p53 (indirectly; hence dashed arrow) and pro-migratory glycoprotein tenascin C (TNC). Hypoxia-inducible factor 1α (HIF-1α) and HIF-2α compete for NICD binding. The Notch inhibitor HIF-2α is displaced by HIF-1α under hypoxic conditions. Further, several proteins modulate the Notch pathway at the level of NICD. Examples are Numb, which promotes Notch degradation via ubiquitin ligases such as FBW7 or Itch, or Numb4d7 and ligand of Notch protein X (LNX), which stimulate Notch signaling.

Text mining of the figure suggests these Homo sapiens genes: EGFR, NUMB, HEY, TNC, ITCH
